Pathway figure: This figure summarizes the network of signaling crosstalk regulated by FABP4 in the tumor microenvironment, integrates key signaling pathways (AKT, TGFB, PPARG, NRF2, STAT3, ERK, etc
Paper: FABP4 in lipid metabolism and the tumor microenvironment: mechanisms and therapeutic potential. Mengyun Wang, et al. Lipids Health Dis. 2026;25(NA). PMC12860051, F2
Text mining of the figure suggests these Homo sapiens genes: FABP4, CD36, DSG2, SLC7A11, STAT3, RHOA

Caption: This figure summarizes the network of signaling crosstalk regulated by FABP4 in the tumor microenvironment, integrates key signaling pathways (AKT, TGF-β, PPARG, NRF2, STAT3, ERK, etc.) and functional processes, and elucidates the pleiotropic roles of FABP4 in tumor progression
